3-chlorocatechol degradation II (ortho) (MetaCyc pathway; reactions matched in BKMS-react)

1. 4-carboxymethylenebut-2-en-4-olide + H2O = 4-oxohex-2-enedioate
   enzyme: carboxymethylenebutenolidase (EC 3.1.1.45) [Saccharomyces cerevisiae S288C YDL086W; Escherichia coli K-12 ysgA]
   note: natural substrates
   ids: KEGG R03893,R06838; MetaCyc CARBOXYMETHYLENEBUTENOLIDASE-RXN,RXN-9868; BRENDA BR11718,BS364273
2. 3-oxoadipate + NADP+ = 2-maleylacetate + NADPH + H+
   enzyme: maleylacetate reductase (EC 1.3.1.32)
   note: NAD+ (see R02988); natural substrates
   ids: KEGG R02989; MetaCyc MALEYLACETATE-REDUCTASE-RXN; BRENDA BR36814
3. 3-oxoadipate + NAD+ = 2-maleylacetate + NADH + H+
   enzyme: maleylacetate reductase (EC 1.3.1.32)
   note: NADP+ (see R02989); natural substrates
   ids: KEGG R02988; MetaCyc MALEYLACETATE-REDUCTASE-RXN_WOP; BRENDA BR36814_WOP
4. 3-chlorocatechol + O2 = 2-chloro-cis,cis-muconate
   enzyme:  (EC 1.13.11); catechol 1,2-dioxygenase (EC 1.13.11.1);  (EC 1.13.11.M6)
   note: natural substrates
   ids: KEGG R06839; MetaCyc RXN-9860; BRENDA BS260574
5. cis-dienelactone + chloride + H+ = (+)-5-chloromuconolactone
   enzyme:  (EC 5.5.1)
   note: natural substrates
   ids: MetaCyc RXN-10087
6. 2-Chloro-cis,cis-muconate = 5-Chloromuconolactone
   enzyme: Chloromuconate cycloisomerase (EC 5.5.1.7)
   note: natural substrates
   ids: MetaCyc RXN-9867; BRENDA BS1271
Gene names in square brackets are Swiss-Prot proteins with that EC number.